Enzyme: GDP-4-dehydro-D-rhamnose reductase
EC 1.1.1.187
Class: Oxidoreductases > Acting on the CH-OH group of donors > With NAD+ or NADP+ as acceptor
Systematic name: GDP-4-dehydro-alpha-D-rhamnose:NAD(P)+ 4-oxidoreductase
Also called: GDP-4-keto-6-deoxy-D-mannose reductase; GDP-4-keto-D-rhamnose reductase; guanosine diphosphate-4-keto-D-rhamnose reductase; GDP-6-deoxy-D-mannose:NAD(P)+ 4-oxidoreductase; GDP-6-deoxy-alpha-D-mannose:NAD(P)+ 4-oxidoreductase

[Reaction]
- (1) GDP-alpha-D-rhamnose + NAD(P)+ = GDP-4-dehydro-alpha-D-rhamnose + NAD(P)H + H+
- (2) GDP-6-deoxy-alpha-D-talose + NAD(P)+ = GDP-4-dehydro-alpha-D-rhamnose + NAD(P)H + H+

[Reactions in KEGG]
- GDP-6-deoxy-D-talose + NAD+ <=> GDP-4-dehydro-6-deoxy-D-mannose + NADH + H+ (R03396)
- GDP-6-deoxy-D-talose + NADP+ <=> GDP-4-dehydro-6-deoxy-D-mannose + NADPH + H+ (R03398)
- GDP-6-deoxy-D-mannose + NAD+ <=> GDP-4-dehydro-6-deoxy-D-mannose + NADH + H+ (R03397)
- GDP-6-deoxy-D-mannose + NADP+ <=> GDP-4-dehydro-6-deoxy-D-mannose + NADPH + H+ (R03399)

[Substrates]
- GDP-alpha-D-rhamnose; NAD+; NADP+; GDP-6-deoxy-alpha-D-talose

[Products]
- GDP-4-dehydro-alpha-D-rhamnose; NADH; NADPH; H+

[Pathways]
- Fructose and mannose metabolism (map00051)
- O-Antigen nucleotide sugar biosynthesis (map00541)

[Comment]
- The enzyme, which operates in the opposite direction to that shown, forms a mixture of GDP-alpha-D-rhamnose and its C-4 epimer, GDP-6-deoxy-alpha-D-talose. cf. EC 1.1.1.281, GDP-4-dehydro-6-deoxy-D-mannose reductase and EC 1.1.1.135, GDP-6-deoxy-D-talose 4-dehydrogenase.

[History]
- EC 1.1.1.187 created 1984

[References]
- Barber GA. The synthesis of guanosine 5'-diphosphate D-rhamnose by enzymes of a higher plant. Biochim Biophys Acta 165:68-75 (1968) PMID:4386238
- Winkler NW and Markovitz A. Guanosine diphosphate-4-keto-D-rhamnose reductase. A non-stereoselective enzyme. J Biol Chem 246:5868-76 (1971) PMID:4398966
